EC 2.8.2.31: petromyzonol sulfotransferase

Reaction catalysed:
- 5alpha-cholane-3alpha,7alpha,12alpha,24-tetrol + 3'-phosphoadenylyl sulfate = 3alpha,7alpha,12alpha-trihydroxy-5alpha-cholan-24-yl sulfate + adenosine 3',5'-bisphosphate + H(+)
Other names: PZ-SULT
Comments:
- The enzyme from the lamprey Petromyzon marinus can also use the corresponding 3-ketone as a substrate.
- It is stereoselective (5alpha-cholane) and regioselective, exhibiting a preference for an hydroxy group at C-24.
- The enzyme is inactive when allocholic acid, which has a carboxy group at C-24, is used as a substrate.
Class: Transferases (EC 2.-.-.-) > Transferring sulfur-containing groups (EC 2.8.-.-) > Sulfotransferases (EC 2.8.2.-)
Rhea reactions: 5alpha-cholane-3alpha,7alpha,12alpha,24-tetrol + 3'-phosphoadenylyl sulfate = 3alpha,7alpha,12alpha-trihydroxy-5alpha-cholan-24-yl sulfate + adenosine 3',5'-bisphosphate + H(+) (RHEA:16997)
